Phospholipid metabolism in Vibrio vulnificus (strain YJ016)

Class: Lipid metabolism

Member: Phosphate acyltransferase, gene plsX (VV1272), UniProt Q7MM01, EC 2.3.1.274
  a fatty acyl-[ACP] + phosphate = an acyl phosphate + holo-[ACP] [RHEA:42292]
  Location: Cytoplasm
  Function: Catalyzes the reversible formation of acyl-phosphate (acyl-PO(4)) from acyl-[acyl-carrier-protein] (acyl-ACP). This enzyme utilizes acyl-ACP as fatty acyl donor, but not acyl-CoA.
  Evidence for the pathway: by sequence model
Member: Glycerol-3-phosphate acyltransferase, gene plsY (VV0567), UniProt Q7MNZ7, EC 2.3.1.275
  an acyl phosphate + sn-glycerol 3-phosphate = a 1-acyl-sn-glycero-3-phosphate + phosphate [RHEA:34075]
  Location: Cell inner membrane; Multi-pass membrane protein
  Function: Catalyzes the transfer of an acyl group from acyl-phosphate (acyl-PO(4)) to glycerol-3-phosphate (G3P) to form lysophosphatidic acid (LPA). This enzyme utilizes acyl-phosphate as fatty acyl donor, but not acyl-CoA or acyl-ACP.
  Evidence for the pathway: by sequence model
